CCNY
Organism: Homo sapiens

Complexes listed under this subunit:
1. CyclinY/CDK14: CDK14, CCNY [Compleat, ComplexPortal, SIGNOR; PMID 14755292, 19524571]